EC 1.5.1.3: dihydrofolate reductase (BRENDA) (part 20 of 34)
Reaction: 5,6,7,8-tetrahydrofolate + NADP+ = 7,8-dihydrofolate + NADPH + H+

KM (continued):
- 0.0027 mM for NADPH (pH 6.0, 25°C, presence of 200 mM NaCl); Haloarcula japonica [Miyashita 2017]
- 0.0027 mM for NADPH (wild-type, 25°C, pH 7.0); Plasmodium falciparum [Kamchonwongpaisan 2007]
- 0.0028 mM for 7,8-dihydrofolate (pH 7.3, 37°C); Homo sapiens [White 2004]
- 0.0028 mM for 7,8-dihydrofolate (pH 7.4, 37°C, wild-type enzyme); Pneumocystis jirovecii [Cody 2009b]
- 0.00289 mM for 7,8-dihydrofolate (mutant L20M from plasmid); Escherichia coli [Shaw 1999]
- 0.0029 mM for 7,8-dihydrofolate (His-tagged enzyme, pH 7.5, 37°C); Halalkalibacterium halodurans [Redecke 2007]
- 0.0029 mM for 7,8-dihydrofolate (His-tagged recombinant enzyme, pH 7.5, 37°C); Halalkalibacterium halodurans [Redecke 2007]
- 0.0029 mM for 7,8-dihydrofolate (mutant enzyme R44P, at 15°C, pH not specified in the publication); Escherichia coli [Yokota 2010]
- 0.003 mM for 10-formyl-dihydrofolate (pH 7.5, temperature not specified in the publication); Escherichia coli [Sah 2018]
- 0.003 mM for 7,8-dihydrofolate; Crithidia fasciculata, Strigomonas oncopelti [Gutteridge 1969]
- 0.003 mM for 7,8-dihydrofolate (mutant M1A/M16F/M20L/M42Y/M92F/C85A/C152S, 15°C, pH 7.0); Escherichia coli [Iwakura 2006]
- 0.003 mM for 7,8-dihydrofolate (mutant enzyme R44D, at 15°C, pH not specified in the publication); Escherichia coli [Yokota 2010]
- 0.003 mM for 7,8-dihydrofolate (recombinant mutant S37Q/S69F, pH 7.4, 37°C); Pneumocystis jirovecii [Cody 2013]
- 0.003 mM for 7,8-dihydrofolate (strain PC 174); Burkholderia cepacia [Burns 1989]
- 0.003 mM for 7,8-dihydrofolate (wild-type enzyme); Mus musculus [Haber 1981]
- 0.003 mM for NADPH (mutant L42M from plasmid); Escherichia coli [Shaw 1999]
- 0.003 mM for NADPH (recombinant enzyme, pH 7.0, 0.1 M imidazole); Pneumocystis carinii [Delves 1993]
- 0.0031 mM for 7,8-dihydrofolate (mutant enzyme R44S, at 15°C, pH not specified in the publication); Escherichia coli [Yokota 2010]
- 0.0032 mM for 7,8-dihydrofolate (recombinant mutant S37K/S69F, pH 7.4, 37°C); Pneumocystis jirovecii [Cody 2013]
- 0.00322 mM for NADPH; Sus scrofa [Smith 1979b]
- 0.0033 mM for 7,8-dihydrofolate (mutant F31S/Q35E, pH 7.6, 23°C); Homo sapiens [Volpato 2007]
- 0.0034 mM for 6-Hydroxymethylpterin; Crithidia fasciculata [Oe 1983]
- 0.0034 mM for 7,8-dihydrofolate (recombinant mutant S69N, pH 7.4, 37°C); Pneumocystis jirovecii [Cody 2013]
- 0.0034 mM for NADPH (pH 7.0, 25°C, under atmospheric pressure); Shewanella violacea [Murakami 2010]
- 0.00345 mM for NADPH (mutant W48Y/N188Y, 25°C, pH 7.0); Plasmodium falciparum [Kamchonwongpaisan 2007]
- 0.0035 mM for 7,8-dihydrofolate (recombinant mutant S37Q, pH 7.4, 37°C); Pneumocystis jirovecii [Cody 2013]
- 0.0035 mM for 7,8-dihydrofolate (recombinant wild-type enzyme, pH 7.4, 37°C); Pneumocystis carinii [Cody 2013]
- 0.0035 mM for L-threo-neopterin; Crithidia fasciculata [Oe 1983]
- 0.0035 mM for NADPH; Lactobacillus leichmannii [Rao 2000]
- 0.0036 mM for NADPH (pH 8.0, 25°C, presence of 500 mM NaCl); Haloarcula japonica [Miyashita 2017]
- 0.00369 mM for 7,8-dihydrofolate (triple mutant L16M/L20M/L42M from plasmid); Escherichia coli [Shaw 1999]
- 0.0037 mM for 7,8-dihydrofolate (mutant enzyme R44W, at 15°C, pH not specified in the publication); Escherichia coli [Yokota 2010]
- 0.0037 mM for 7,8-dihydrofolate (pH 6, 25°C); Wuchereria bancrofti [Tobias 2018]
- 0.0037 mM for 7,8-dihydrofolate (pH 7.0, 60°C); Geobacillus stearothermophilus [Kim 2005]
- 0.0038 mM for 7,8-dihydrofolate (mutant M1A/M16S/M20L/M42Y/M92F/C85A/C152S, 15°C, pH 7.0); Escherichia coli [Iwakura 2006]
- 0.0038 mM for 7,8-dihydrofolate (recombinant mutant S37Q/S69N, pH 7.4, 37°C); Pneumocystis jirovecii [Cody 2013]
- 0.0038 mM for NADPH (recombinant mutant Q35S, pH 7.4, 37°C); Homo sapiens [Cody 2013]
- 0.00385 mM for 7,8-dihydrofolate (wild type enzyme, in 50 mM TES, pH 7.0, at 37°C); Trypanosoma brucei [Vanichtanankul 2011]
- 0.004 mM for 7,8-dihydrofolate; Enterococcus faecalis [Blakley 1961]
- 0.004 mM for 7,8-dihydrofolate (strain PC 178); Burkholderia cepacia [Burns 1989]
- 0.004 mM for dihydrofolate (wild-type, pH 7.0, 25°C); Streptococcus pneumoniae [Lee 2010]
- 0.004 mM for NADPH (pH 7.4, 37°C); Homo sapiens [Gangjee 2009a]
- 0.004 mM for NADPH (pH 7.4, 37°C, wild-type enzyme); Homo sapiens [Cody 2009b]
- 0.004 mM for NADPH (recombinant enzyme); Thermotoga maritima [Wilquet 1998]
- 0.0041 mM for folate (bifunctional enzyme DHFR-thymidylate synthase); Leishmania major [Nare 1997]
- 0.0042 mM for 7,8-dihydrofolate (wild-type, pH 5.0, 25°C); Plasmodium falciparum [Japrung 2005]
- 0.0042 mM for NADPH (pH 7.3, 37°C); Mycobacterium tuberculosis [White 2004]
- 0.0043 mM for 7,8-dihydrofolate (mutant F31A/F34V/Q35H, pH 7.6, 23°C); Homo sapiens [Volpato 2007]
- 0.0043 mM for NADPH (mutant L20M from plasmid); Escherichia coli [Shaw 1999]
- 0.0043 mM for NADPH (mutant Y35G/F37L, pH 5.0, 25°C); Plasmodium falciparum [Japrung 2005]
- 0.0043 mM for NADPH (recombinant from E. coli); Pneumocystis carinii [Ma 2000]
- 0.0044 mM for NADPH (pH 7.4, 37°C, mutant Q35S); Homo sapiens [Cody 2009b]
- 0.00443 mM for NADPH (wild type enzyme, in 50 mM TES, pH 7.0, at 37°C); Trypanosoma brucei [Vanichtanankul 2011]
- 0.0045 mM for 7,8-dihydrofolate (pH 7.3, 37°C); Mycobacterium tuberculosis [White 2004]
- 0.0045 mM for NADPH (mutant W48Y, 25°C, pH 7.0); Plasmodium falciparum [Kamchonwongpaisan 2007]
- 0.0045 mM for NADPH (recombinant wild-type enzyme, pH 7.4, 37°C); Homo sapiens [Cody 2013]
- 0.00456 mM for NADPH (triple mutant L16M/L20M/L42M from plasmid); Escherichia coli [Shaw 1999]
- 0.0046 mM for NADPH (25°C, pH 7.0, pressure 200 MPa); Escherichia coli [Ohmae 2008]
- 0.0046 mM for NADPH (pH 7.4, 37°C, mutant Q35S/N64S); Homo sapiens [Cody 2009b]
- 0.0047 mM for 7,8-dihydrofolate (25°C, recombinant detagged enzyme); Babesia gibsoni [Aboge 2008]
- 0.0048 mM for 7,8-dihydrofolate; Crithidia fasciculata [Oe 1983]
- 0.0048 mM for 7,8-dihydrofolate (deletion mutant DELTAGly67/DELTAAla145, at pH 7.0 and 25°C); Escherichia coli [Horiuchi 2010]
- 0.0048 mM for 7,8-dihydrofolate (recombinant mutant S69F, pH 7.4, 37°C); Pneumocystis jirovecii [Cody 2013]
- 0.0048 mM for NADPH (mutant Y35L/F37T, pH 5.0, 25°C); Plasmodium falciparum [Japrung 2005]
- 0.0048 mM for NADPH (pH 7, 20°C, wild-type enzyme); Escherichia coli [Guo 2013]
- 0.0049 mM for 7,8-dihydrofolate (mutant Y35G/F37L, pH 5.0, 25°C); Plasmodium falciparum [Japrung 2005]
- 0.0049 mM for 7,8-dihydrofolate (pH 7.4, 37°C, wild-type enzyme); Pneumocystis carinii [Cody 2009b]
- 0.005 mM for 7,8-dihydrofolate (mutant N51I/C59R/N108T/I164L, pH 7.0); Plasmodium falciparum [Japrung 2007]
- 0.005 mM for NADPH (recombinant wild-type enzyme); Plasmodium falciparum [Sirawaraporn 1997]
- 0.0051 mM for 7,8-dihydrofolate (deletion mutant DELTAGly67, at pH 7.0 and 25°C); Escherichia coli [Horiuchi 2010]
- 0.0051 mM for 7,8-dihydrofolate (pH 6.0, 25°C, presence of 200 mM NaCl); Haloarcula japonica [Miyashita 2017]
- 0.0051 mM for 7,8-dihydrofolate (pH 7.0, 30°C, mutant L32D); Mycobacterium avium [Boeck 2007]
- 0.0051 mM for 7,8-dihydrofolate (wild-type, 25°C, pH 7.0); Plasmodium falciparum [Kamchonwongpaisan 2007]
- 0.0052 mM for 7,8-dihydrofolate (mutant N51I/C59R/N108S/I164L, pH 7.0); Plasmodium falciparum [Japrung 2007]
- 0.0052 mM for NADPH (pH 7.4, 37°C, mutant N64F); Homo sapiens [Cody 2009b]
- 0.00523 mM for NADPH (mutant enzyme T86N, in 50 mM TES, pH 7.0, at 37°C); Trypanosoma brucei [Vanichtanankul 2011]
- 0.0053 mM for 7,8-dihydrofolate (mutant K27E, pH 5.0, 25°C); Plasmodium falciparum [Japrung 2005]
- 0.0053 mM for NADPH (pH 8.0, 25°C, presence of 200 mM NaCl); Haloarcula japonica [Miyashita 2017]
- 0.0053 mM for NADPH (recombinant mutant Q35S/N64S, pH 7.4, 37°C); Homo sapiens [Cody 2013]
- 0.0055 mM for 7,8-dihydrofolate (mutant Y35L/F37R, pH 5.0, 25°C); Plasmodium falciparum [Japrung 2005]
- 0.0055 mM for 7,8-dihydrofolate (pH 7.5, temperature not specified in the publication); Escherichia coli [Sah 2018]
- 0.0055 mM for NADPH (mutant Q134K, pH 8.5, 25°C); Drosophila melanogaster [Affleck 2006]
- 0.0055 mM for NADPH (pH 7.4, 37°C, mutant Q35K/N64F); Homo sapiens [Cody 2009b]
- 0.0056 mM for 7,8-dihydrofolate (deletion mutant DELTAGly67/DELTAGly121, at pH 7.0 and 25°C); Escherichia coli [Horiuchi 2010]
- 0.0056 mM for 7,8-dihydrofolate (recombinant rat-derived enzyme, pH 7.65); Pneumocystis jirovecii [Cody 2005b]
- 0.0056 mM for NADPH (recombinant mutant Q35S/N64F, pH 7.4, 37°C); Homo sapiens [Cody 2013]
- 0.0057 mM for NADPH (pH 8.0, 25°C, presence of 1000 mM NaCl); Haloarcula japonica [Miyashita 2017]
- 0.0057 mM for NADPH (recombinant mutant Q35K/N64F, pH 7.4, 37°C); Homo sapiens [Cody 2013]
- 0.0058 mM for NADPH (wild-type, pH 5.0, 25°C); Plasmodium falciparum [Japrung 2005]
- 0.0059 mM for NADPH (His-tagged enzyme, pH 7.5, 37°C); Halalkalibacterium halodurans [Redecke 2007]
- 0.0059 mM for NADPH (His-tagged recombinant enzyme, pH 7.5, 37°C); Halalkalibacterium halodurans [Redecke 2007]
- 0.0059 mM for NADPH (with 7,8-dihydrofolate or 6-hydroxymetylpterin); Crithidia fasciculata [Oe 1983]
- 0.00592 mM for 7,8-dihydrofolate (mutant L30Q, pH 8.5, 25°C); Drosophila melanogaster [Affleck 2006]
- 0.00595 mM for NADPH (mutant N51I/C59R/N108T/I164L, pH 7.0); Plasmodium falciparum [Japrung 2007]
- 0.00597 mM for 7,8-dihydrofolate (mutant M42E, pH 7.0, 25°C); Escherichia coli [Ohmae 2005]
- 0.006-0.007 mM for folate; Homo sapiens [Morandi 1981]
- 0.0062 mM for 7,8-dihydrofolate; Lactobacillus leichmannii [Rao 2000]
- 0.0062 mM for 7,8-dihydrofolate (mutant linear ANLYF-G6, 15°C, pH 7.0); Escherichia coli [Takahashi 2007]
- 0.0062 mM for dihydrofolate (pH 7.0, 25°C, under atmospheric pressure); Photobacterium profundum [Murakami 2010]
- 0.0063 mM for 7,8-dihydrofolate (chimera with Streptococcus dysgalactiae enzyme, pH 7, 25°C); Escherichia coli [Rodrigues 2019]
- 0.0063 mM for NADPH (pH 7.4, 37°C, mutant N64S); Homo sapiens [Cody 2009b]
- 0.0063 mM for NADPH (recombinant mutant N64S, pH 7.4, 37°C); Homo sapiens [Cody 2013]
- 0.0064 mM for NADPH (pH 8.0, 25°C); Haloarcula japonica [Miyashita 2017]
- 0.00643 mM for NADPH (mutant N51I/C59R/S108N/I164L, pH 7.0); Plasmodium falciparum [Japrung 2007]
- 0.00645 mM for NADPH; Escherichia coli [Poe 1972]
- 0.0065 mM for NADPH (His-tagged human-derived enzyme, pH 7.65); Pneumocystis jirovecii [Cody 2005b]
- 0.0065 mM for NADPH (mutant N51I/C59R/S108N/I164L/D187A, pH 7.0); Plasmodium falciparum [Japrung 2007]
- 0.0066 mM for 7,8-dihydrofolate (recombinant mutant F69N, pH 7.4, 37°C); Pneumocystis carinii [Cody 2013]
- 0.0066 mM for NADPH (pH 6.0, 25°C); Haloarcula japonica [Miyashita 2017]
- 0.0066 mM for NADPH (recombinant mutant K37S, pH 7.4, 37°C); Pneumocystis carinii [Cody 2013]
- 0.0066 mM for NADPH (recombinant mutant Q35K/N64S, pH 7.4, 37°C); Homo sapiens [Cody 2013]
- 0.0067 mM for folate; Gallus gallus [Kaufman 1966]
- 0.0068 mM for NADPH (mutant K27E, pH 5.0, 25°C); Plasmodium falciparum [Japrung 2005]
- 0.0069 mM for NADPH (wild-type, pH 8.5, 25°C); Drosophila melanogaster [Affleck 2006]
- 0.007 mM for 7,8-dihydrofolate (mutant V115C, pH 7.6, 23°C); Homo sapiens [Fossati 2008]
- 0.007 mM for NADPH (recombinant mutant K37S/F69S, pH 7.4, 37°C); Pneumocystis carinii [Cody 2013]
- 0.007 mM for NADPH (recombinant mutant S108N); Plasmodium falciparum [Sirawaraporn 1997]
- 0.0071 mM for 7,8-dihydrofolate (recombinant mutant F69S, pH 7.4, 37°C); Pneumocystis carinii [Cody 2013]
- 0.0071 mM for NADPH (mutant L30Q, pH 8.5, 25°C); Drosophila melanogaster [Affleck 2006]
- 0.0072 mM for NADPH (mutant N51I/C59R/S108N/I164L/K96N, pH 7.0); Plasmodium falciparum [Japrung 2007]
- 0.0072 mM for NADPH (recombinant mutant K37Q, pH 7.4, 37°C); Pneumocystis carinii [Cody 2013]
- 0.0073 mM for 7,8-dihydrofolate (deletion mutant DELTAGly121/DELTAAla145, at pH 7.0 and 25°C); Escherichia coli [Horiuchi 2010]
- 0.0074 mM for NADPH (pH 7.5, 25°C); Homo sapiens [Chazarra 2010]
- 0.0074 mM for NADPH (pH 7.5, temperature not specified in the publication, cosubstrate: 10-formyl-dihydrofolate); Escherichia coli [Sah 2018]
- 0.0075 mM for NADPH (recombinant mutant N64F, pH 7.4, 37°C); Homo sapiens [Cody 2013]
- 0.0076 mM for 7,8-dihydrofolate (mutant Y35Q/F37R, pH 5.0, 25°C); Plasmodium falciparum [Japrung 2005]
- 0.0077 mM for 7,8-dihydrofolate (pH 7, 20°C, dimeric variant (Xet-3) of dihydrofolate reductase from Escherichia coli prepared by introducing residues located at the Thermotoga maritima dihydrofolate reductase dimer interface); Escherichia coli [Guo 2013]
- 0.00792 mM for NADPH (mutant enzyme T86S, in 50 mM TES, pH 7.0, at 37°C); Trypanosoma brucei [Vanichtanankul 2011]
- 0.008 mM for 7,8-dihydrofolate (pH 8.0, 25°C, presence of 500 mM NaCl); Haloarcula japonica [Miyashita 2017]
- 0.008 mM for NADPH (pH 7.5, temperature not specified in the publication, cosubstrate: 7,8-dihydrofolate); Escherichia coli [Sah 2018]
- 0.0081 mM for 7,8-dihydrofolate (mutant N51I/C59R/S108N/I164L/K96N, pH 7.0); Plasmodium falciparum [Japrung 2007]
- 0.0081 mM for 7,8-dihydrofolate (pH 6.0, 25°C, presence of 500 mM NaCl); Haloarcula japonica [Miyashita 2017]
- 0.0081 mM for NADPH (pH 6.0, 25°C, presence of 500 mM NaCl); Haloarcula japonica [Miyashita 2017]
- 0.0082 mM for NADPH (wild-type, pH 7.5, 37°C); Halalkalibacterium halodurans [Redecke 2007]
- 0.0083 mM for 7,8-dihydrofolate (mutant I51N/C59R/N108S/I164L, pH 7.0); Plasmodium falciparum [Japrung 2007]
- 0.0083 mM for 7,8-dihydrofolate (mutant M1A/M16N/M20L/M42Y/C85A/M92F/C152S, 15°C, pH 7.0); Escherichia coli [Takahashi 2007]
- 0.0083 mM for 7,8-dihydrofolate (mutant M1A/M16N/M20L/M42Y/M92F/C85A/C152S, 15°C, pH 7.0); Escherichia coli [Iwakura 2006]
- 0.0085 mM for 7,8-dihydrofolate (pH 7.4, 37°C, mutant K37Q); Pneumocystis carinii [Cody 2009b]
- 0.0085 mM for 7,8-dihydrofolate (pH 8.0, 25°C); Haloarcula japonica [Miyashita 2017]
- 0.0086 mM for 7,8-dihydrofolate; Mycolicibacterium phlei [Al-Rubeai 1986]
- 0.0086 mM for 7,8-dihydrofolate (mutant Y35L/F37T, pH 5.0, 25°C); Plasmodium falciparum [Japrung 2005]
- 0.0086 mM for 7,8-dihydrofolate (mutant linear ANLYF-G8, 15°C, pH 7.0); Escherichia coli [Takahashi 2007]
- 0.0089 mM for 7,8-dihydrofolate (pH 8.0, 25°C, presence of 200 mM NaCl); Haloarcula japonica [Miyashita 2017]
- 0.009 mM for NADPH (recombinant mutants S108G, S108A and S108C); Plasmodium falciparum [Sirawaraporn 1997]
- 0.0091 mM for NADPH (pH 7.3, 37°C); Homo sapiens [White 2004]
- 0.0092 mM for NADPH (pH 7.4, 37°C, mutant K37Q); Pneumocystis carinii [Cody 2009b]
- 0.0095 mM for 7,8-dihydrofolate (pH 6.0); Escherichia coli [Giladi 2003]
- 0.0096 mM for 7,8-dihydrofolate (mutant isoform that carries the K32M mutation in gene copies 1 and 3 and the Q67H mutation in gene copies 2 and 4, pH 7.0, 30°C); Escherichia coli [Feng 2008]
- 0.0096 mM for NADPH (pH 7.0, 30°C); Moritella profunda [Xu 2003]
- 0.0097 mM for 7,8-dihydrofolate (recombinant mutant K37S/F69N, pH 7.4, 37°C); Pneumocystis carinii [Cody 2013]
- 0.0097 mM for NADPH (mutant Y35L/F37R, pH 5.0, 25°C); Plasmodium falciparum [Japrung 2005]
- 0.00975 mM for NADPH (25°C, recombinant detagged enzyme); Babesia gibsoni [Aboge 2008]
- 0.0099 mM for NADPH (pH 7.0, 5°C); Moritella profunda [Xu 2003]
- 0.01 mM for 7,8-dihydrofolate (altered enzyme); Mus musculus [Haber 1981]
- 0.01 mM for NADPH; Neisseria gonorrhoeae [Baccanari 1984]
- 0.0101 mM for 7,8-dihydrofolate (recombinant mutant K37S, pH 7.4, 37°C); Pneumocystis carinii [Cody 2013]
- 0.0104 mM for NADPH (pH 7.0, 60°C); Geobacillus stearothermophilus [Kim 2005]
- 0.0105 mM for NADPH (mutant Y35Q/F37R, pH 5.0, 25°C); Plasmodium falciparum [Japrung 2005]
- 0.0106 mM for 7,8-dihydrofolate (native rat-derived enzyme, pH 7.65); Pneumocystis jirovecii [Cody 2005b]
- 0.0106 mM for NADPH (recombinant mutant K37Q/F69S, pH 7.4, 37°C); Pneumocystis carinii [Cody 2013]
- 0.0107 mM for 7,8-dihydrofolate (recombinant mutant K37Q/F69N, pH 7.4, 37°C); Pneumocystis carinii [Cody 2013]
- 0.0108 mM for 7,8-dihydrofolate (deletion mutant DELTAGly121, at pH 7.0 and 25°C); Escherichia coli [Horiuchi 2010]
- 0.011 mM for NADPH (mutant carrying the K32M mutation in gene copies 1 and 3 with the Q67H mutation in all gene copies, pH 7.0, 30°C); Escherichia coli [Feng 2008]
- 0.011 mM for NADPH (with L-threo-neopterin); Crithidia fasciculata [Oe 1983]
- 0.0113 mM for NADPH (mutant N51I/C59R/S108N/I164L/I150V/N182I/N201D, pH 7.0); Plasmodium falciparum [Japrung 2007]
- 0.0115 mM for 7,8-dihydrofolate (mutant circular ANLYF-G6, 15°C, pH 7.0); Escherichia coli [Takahashi 2007]
- 0.0116 mM for 7,8-dihydrofolate (recombinant mutant K37S/F69S, pH 7.4, 37°C); Pneumocystis carinii [Cody 2013]
- 0.0118 mM for NADPH (recombinant mutant S37Q, pH 7.4, 37°C); Pneumocystis jirovecii [Cody 2013]
- 0.012 mM for NADPH (25°C, pH 7.4); Stenotrophomonas maltophilia [Navarro-Martinez 2007]
- 0.0123 mM for NADPH (pH 7.0, 20°C); Moritella profunda [Xu 2003]
- 0.0123 mM for NADPH (recombinant rat-derived enzyme, pH 7.65); Pneumocystis jirovecii [Cody 2005b]
- 0.0125 mM for NADPH (recombinant mutant Q35K, pH 7.4, 37°C); Homo sapiens [Cody 2013]
- 0.013 mM for 7,8-dihydrofolate; Saccharomyces cerevisiae [Nagelschmidt 1972]
- 0.013 mM for 7,8-dihydrofolate (mutant circular ANLYF-G7, 15°C, pH 7.0); Escherichia coli [Takahashi 2007]
- 0.013 mM for 7,8-dihydrofolate (recombinant wild-type enzyme); Plasmodium falciparum [Sirawaraporn 1997]
- 0.013 mM for NADPH (pH 7.4, 37°C, mutant Q35K); Homo sapiens [Cody 2009b]
- 0.0133 mM for 7,8-dihydrofolate (mutant N51I/C59R/S108N/I164L, pH 7.0); Plasmodium falciparum [Japrung 2007]
- 0.014 mM for 7,8-dihydrofolate (mutant carrying the K32M mutation in gene copies 1 and 3 with the Q67H mutation in all gene copies, pH 7.0, 30°C); Escherichia coli [Feng 2008]
- 0.014 mM for 7,8-dihydrofolate (mutant circular ANLYF-G8, 15°C, pH 7.0); Escherichia coli [Takahashi 2007]
- 0.014 mM for 7,8-dihydrofolate (pH 6.8, 23°C); Methylorubrum extorquens [Burton 2018]
- 0.014 mM for 7,8-dihydrofolate (recombinant mutants S108T and S108A); Plasmodium falciparum [Sirawaraporn 1997]
- 0.014 mM for NADPH (recombinant mutant S108Q); Plasmodium falciparum [Sirawaraporn 1997]
- 0.01444 mM for 7,8-dihydrofolate (mutant enzyme Y102F, at pH 7.0 and 25°C); Bacillus anthracis [Beierlein 2010]
- 0.0145 mM for 7,8-dihydrofolate (mutant N51I/C59R/S108N/I164L/D187A, pH 7.0); Plasmodium falciparum [Japrung 2007]
- 0.0145 mM for NADPH (pH 7.4, 37°C, wild-type enzyme); Pneumocystis carinii [Cody 2009b]
- 0.01465 mM for 7,8-dihydrofolate (mutant N51I/C59R/S108N/I164L/I150V/N182I/N201D, pH 7.0); Plasmodium falciparum [Japrung 2007]
- 0.0147 mM for 7,8-dihydrofolate (above, pH 6.0, 25°C recombinant His-tagged enzyme); Brugia malayi [Perez-Abraham 2016]
- 0.0147 mM for 7,8-dihydrofolate (pH 6, 25°C); Brugia malayi [Tobias 2018]
- 0.0149 mM for NADPH (recombinant mutant S37K/S69F, pH 7.4, 37°C); Pneumocystis jirovecii [Cody 2013]
- 0.015 mM for 7,8-dihydrofolate (mutant V115A, pH 7.6, 23°C); Homo sapiens [Fossati 2008]
- 0.0157 mM for NADPH (wild-type, pH 7.0, 25°C); Streptococcus pneumoniae [Lee 2010]
- 0.0162 mM for NADPH (recombinant mutant S69F, pH 7.4, 37°C); Pneumocystis jirovecii [Cody 2013]
- 0.01625 mM for 7,8-dihydrofolate (mutant enzyme T86S, in 50 mM TES, pH 7.0, at 37°C); Trypanosoma brucei [Vanichtanankul 2011]
- 0.0163 mM for NADPH (recombinant mutant F69N, pH 7.4, 37°C); Pneumocystis carinii [Cody 2013]
- 0.0163 mM for NADPH (recombinant mutant K37Q/F69N, pH 7.4, 37°C); Pneumocystis carinii [Cody 2013]
- 0.0167 mM for NADPH (native rat-derived enzyme, pH 7.65); Pneumocystis jirovecii [Cody 2005b]
- 0.0167 mM for NADPH (recombinant mutant K37S/F69N, pH 7.4, 37°C); Pneumocystis carinii [Cody 2013]
- 0.017 mM for 7,8-dihydrofolate; Glycine max [Ratnam 1987]
- 0.017 mM for NADPH (25°C, recombinant GST-tagged enzyme); Babesia gibsoni [Aboge 2008]
- 0.017 mM for NADPH (recombinant mutant S108T); Plasmodium falciparum [Sirawaraporn 1997]
- 0.0173 mM for NADPH (recombinant mutant S37Q/S69N, pH 7.4, 37°C); Pneumocystis jirovecii [Cody 2013]
- 0.0178 mM for 7,8-dihydrofolate (25°C, pH 7.0, pressure 0.1 MPa); Escherichia coli [Ohmae 2008]
- 0.018 mM for 7,8-dihydrofolate (pH 6.8, 23°C); Methylorubrum extorquens [Burton 2018]
- 0.018 mM for NADPH; Tequatrovirus T4 [Erickson 1973]
- 0.0185 mM for 7,8-dihydrofolate (recombinant mutant K37Q/F69S, pH 7.4, 37°C); Pneumocystis carinii [Cody 2013]
- 0.0189 mM for NADPH (recombinant wild-type enzyme, pH 7.4, 37°C); Pneumocystis jirovecii [Cody 2013]
- 0.0192 mM for NADPH (recombinant mutant F69S, pH 7.4, 37°C); Pneumocystis carinii [Cody 2013]
- 0.0195 mM for 7,8-dihydrofolate (25°C, pH 7.0, pressure 200 MPa); Escherichia coli [Ohmae 2008]
- 0.0195 mM for NADPH (pH 7, 20°C, monomeric variant (Xet-3) of dihydrofolate reductase from Escherichia coli prepared by introducing residues located at the Thermotoga maritima dihydrofolate reductase dimer interface); Escherichia coli [Guo 2013]
- 0.0198 mM for NADPH (pH 7.0, 25°C, under atmospheric pressure); Photobacterium profundum [Murakami 2010]
- 0.0199 mM for NADPH (pH 7, 20°C, dimeric variant (Xet-3) of dihydrofolate reductase from Escherichia coli prepared by introducing residues located at the Thermotoga maritima dihydrofolate reductase dimer interface); Escherichia coli [Guo 2013]
- 0.02-0.025 mM for 7,8-dihydrofolate (recombinant mutants S108G, S108N and S108C); Plasmodium falciparum [Sirawaraporn 1997]
- 0.0207 mM for 7,8-dihydrofolate (mutant N51I/C59R/S108N/I164L , pH 8.0, 25°C); Plasmodium falciparum [Sandefur 2007]
- 0.0209 mM for 7,8-dihydrofolate (mutant N51I/C59R/S108N, pH 8.0, 25°C); Plasmodium falciparum [Sandefur 2007]
- 0.022 mM for 7,8-dihydrofolate; Rattus norvegicus [Johnson 1982]
- 0.0229 mM for NADPH (pH 7.4, 37°C, wild-type enzyme); Pneumocystis jirovecii [Cody 2009b]
- 0.023 mM for NADPH (recombinant wild-type enzyme, pH 7.4, 37°C); Pneumocystis carinii [Cody 2013]
- 0.0231 mM for 7,8-dihydrofolate (mutant W48Y, 25°C, pH 7.0); Plasmodium falciparum [Kamchonwongpaisan 2007]
- 0.0232 mM for NADPH (wild-type, pH 8.0, 25°C); Plasmodium falciparum [Sandefur 2007]
- 0.0252 mM for NADPH (recombinant mutant S69N, pH 7.4, 37°C); Pneumocystis jirovecii [Cody 2013]
- 0.0264 mM for 7,8-dihydrofolate (pH 7.8, 25°C, recombinant enzyme); Schistosoma mansoni [Serrao 2017]
- 0.0267 mM for NADPH (mutant I51N/C59R/N108S/I164L, pH 7.0); Plasmodium falciparum [Japrung 2007]
- 0.0275 mM for NADPH (recombinant mutant S37Q/S69F, pH 7.4, 37°C); Pneumocystis jirovecii [Cody 2013]
- 0.029 mM for NADPH; Rattus norvegicus [Johnson 1982]
- 0.029 mM for NADPH (mutant isoform that carries the K32M mutation in gene copies 1 and 3 and the Q67H mutation in gene copies 2 and 4, pH 7.0, 30°C); Escherichia coli [Feng 2008]
- 0.03 mM for 8-Methylpterin (pH 5.0); Gallus gallus, Bos taurus [Thibault 1989]
- 0.03 mM for NADPH; Glycine max [Ratnam 1987]
- 0.03 mM for NADPH (wild-type); Mus musculus [Haber 1981]
- 0.03051 mM for 7,8-dihydrofolate (mutant enzyme T86N, in 50 mM TES, pH 7.0, at 37°C); Trypanosoma brucei [Vanichtanankul 2011]
- 0.0324 mM for 7,8-dihydrofolate (mutant W48Y/N188Y, 25°C, pH 7.0); Plasmodium falciparum [Kamchonwongpaisan 2007]
- 0.0337 mM for 7,8-dihydrofolate (wild type enzyme, at pH 7.0 and 25°C); Bacillus anthracis [Beierlein 2010]

References:
[Thibault 1989] Thibault, V.; Koen, M.J.; Gready, J.E. Enzymic properties of a new mechanism-based substrate for dihydrofolate reductase (1989), Biochemistry, 28, 6042-6049.
[Poe 1972] Poe, M.; Greenfield, N.J.; Hirshfield, J.M.; Williams, M.N.; Hoogsteen, K. Dihydrofolate reductase. Purification and characterization of the enzyme from an amethopterin-resistant mutant of Escherichia coli (1972), Biochemistry, 11, 1023-1030.
[Gutteridge 1969] Gutteridge, W.E.; McCormack, J.J.; Jaffee, J.J. Presence and properties of dihydrofolate reductases within the genus Crithidia (1969), Biochim. Biophys. Acta, 178, 453-458.
[Oe 1983] Oe, H.; Kohashi, M.; Iwai, K. The occurence and properties of pteridine reductase: dihydrofolate reductase in Crithidia fasciculata (1983), Agric. Biol. Chem., 47, 251-258.
[Blakley 1961] Blakley, R.L.; McDougall, B.M. Dihydrofolic reductase from Streptococcus faecalis R (1961), J. Biol. Chem., 236, 1163-1167.
[Erickson 1973] Erickson, J.S.; Mathews, C.K. Dihydrofolate reductases of Escherichia coli and bacteriophage Tr. A spectrofluorometric study (1973), Biochemistry, 12, 372-380.
[Ratnam 1987] Ratnam, S.; Delcamp, T.J.; Hynes, J.B.; Freisheim, J.H. Purification and characterization of dihydrofolate reductase from soybean seedlings (1987), Arch. Biochem. Biophys., 255, 279-289.
[Nagelschmidt 1972] Nagelschmidt, M.; Jaenicke, L. Dihydrofolate reductase from bakers yeast. Purification and properties (1972), Hoppe-Seyler's Z. Physiol. Chem., 353, 773-781.
[Burns 1989] Burns, J.L.; Lien, D.M.; Hedin, L.A. Isolation and characterization of dihydrofolate reductase from trimethoprim-susceptible and trimethoprim-resistant Pseudomonas cepacia (1989), Antimicrob. Agents Chemother., 33, 1247-1251.
[Baccanari 1984] Baccanari, D.P.; Tansik, R.L.; Paterson, S.J.; Stone, D. Characterization and amino acid sequence of Neisseria gonorrhoeae dihydrofolate reductase (1984), J. Biol. Chem., 259, 12291-12298.
[Al-Rubeai 1986] Al-Rubeai, M.; Dale, J.W. Purification and characterization of dihydrofolate reductase from Mycobacterium phlei (1986), Biochem. J., 235, 301-303.
[Smith 1979b] Smith, S.L.; Patrick, P.; Stone, D.; Phillips, A.W.; Burchall, J.J. Porcine liver dihydrofolate reductase. Purification, properties, and amino acid sequence (1979), J. Biol. Chem., 254, 11475-11484.
[Haber 1981] Haber, D.A.; Beverley, S.M.; Kiely, M.L.; Schimke, R.T. Properties of an altered dihydrofolate reductase encoded by amplified genes in cultured mouse fibroblasts (1981), J. Biol. Chem., 256, 9501-9510.
[Morandi 1981] Morandi, C.; Attardi, G. Isolation and characterization of dihydrofolic acid reductase from methotrexate-sensitive and -resistant human cell lines (1981), J. Biol. Chem., 256, 10169-10175.
[Johnson 1982] Johnson, S.J.; Gupta, S.V.; Stevenson, K.J.; Freisheim, J.H. Purification and characterization of dihydrofolate reductase from Walker 256 carcinosarcoma (1982), Can. J. Biochem., 60, 1132-1142.
[Kaufman 1966] Kaufman, B.T.; Gardiner, R.C. Studies on dihydrofolic reductase. I. Purification and properties of dihydrofolic reductase from chicken liver (1966), J. Biol. Chem., 241, 1319-1328.
[Ma 2000] Ma, L.; Kovacs, J.A. Expression and characterization of recombinant human-derived Pneumocystis carinii dihydrofolate reductase (2000), Antimicrob. Agents Chemother., 44, 3092-3096.
[Delves 1993] Delves, C.J.; Ballantine, S.P.; Tansik, R.L.; Baccanari, D.P.; Stammers, D.K. Refolding of recombinant Pneumocystis carinii dihydrofolate reductase and characterization of the enzyme (1993), Protein Expr. Purif., 4, 16-23.
[Rao 2000] Rao, K.N. Purification and characterization of dihydrofolate reductase from Lactobacillus leichmannii (2000), Indian J. Biochem. Biophys., 37, 121-129.
[Shaw 1999] Shaw, D.; Odom, J.D.; Dunlap, R.B. High expression and steady-state kinetic characterization of methionine site-directed mutants of Escherichia coli methionyl- and selenomethionyl-dihydrofolate reductase (1999), Biochim. Biophys. Acta, 1429, 401-410.
[Sirawaraporn 1997] Sirawaraporn, W.; Yongkiettrakul, S.; Sirawaraporn, R.; Yuthavong, Y.; Santi, D.V. Plasmodium falciparum: asparagine mutant at residue 108 of dihydrofolate reductase is an optimal antifolate-resistant single mutant (1997), Exp. Parasitol., 87, 245-252.
[Nare 1997] Nare, B.; Hardy, L.W.; Beverley, S.M. The roles of pteridine reductase 1 and dihydrofolate reductase-thymidylate synthase in pteridine metabolism in the protozoan parasite Leishmania major (1997), J. Biol. Chem., 272, 13883-13891.
[Wilquet 1998] Wilquet, V.; Gaspar, J.A.; van de Lande, M.; van de Casteele, M.; Legrain, C.; Meiering, E.M.; Glansdorff, N. Purification and characterization of recombinant Thermotoga maritima dihydrofolate reductase (1998), Eur. J. Biochem., 255, 628-637.
[White 2004] White, E.L.; Ross, L.J.; Cunningham, A.; Escuyer, V. Cloning, expression, and characterization of Mycobacterium tuberculosis dihydrofolate reductase (2004), FEMS Microbiol. Lett., 232, 101-105.
[Xu 2003] Xu, Y.; Feller, G.; Gerday, C.; Glansdorff, N. Moritella cold-active dihydrofolate reductase: are there natural limits to optimization of catalytic efficiency at low temperature? (2003), J. Bacteriol., 185, 5519-5526.
[Giladi 2003] Giladi, M.; Altman-Price, N.; Levin, I.; Levy, L.; Mevarech, M. FolM, a new chromosomally encoded dihydrofolate reductase in Escherichia coli (2003), J. Bacteriol., 185, 7015-7018.
[Kim 2005] Kim, H.S.; Damo, S.M.; Lee, S.Y.; Wemmer, D.; Klinman, J.P. Structure and hydride transfer mechanism of a moderate thermophilic dihydrofolate reductase from Bacillus stearothermophilus and comparison to its mesophilic and hyperthermophilic homologues (2005), Biochemistry, 44, 11428-11439.
[Affleck 2006] Affleck, J.G.; Al-Batayneh, K.M.; Neumann, K.; Cole, S.P.; Walker, V.K. Drosophila dihydrofolate reductase mutations confer antifolate resistance to mammalian cells (2006), Eur. J. Pharmacol., 529, 71-78.
[Redecke 2007] Redecke, L.; Brehm, M.A.; Bredehorst, R. Cloning and characterization of dihydrofolate reductase from a facultative alkaliphilic and halotolerant bacillus strain (2007), Extremophiles, 11, 75-83.
[Ohmae 2005] Ohmae, E.; Fukumizu, Y.; Iwakura, M.; Gekko, K. Effects of mutation at methionine-42 of Escherichia coli dihydrofolate reductase on stability and function: implication of hydrophobic interactions (2005), J. Biochem., 137, 643-652.
[Iwakura 2006] Iwakura, M.; Maki, K.; Takahashi, H.; Takenawa, T.; Yokota, A.; Katayanagi, K.; Kamiyama, T.; Gekko, K. Evolutional design of a hyperactive cysteine- and methionine-free mutant of Escherichia coli dihydrofolate reductase (2006), J. Biol. Chem., 281, 13234-13246.
[Japrung 2005] Japrung, D.; Chusacultanachai, S.; Yuvaniyama, J.; Wilairat, P.; Yuthavong, Y. A simple dual selection for functionally active mutants of Plasmodium falciparum dihydrofolate reductase with improved solubility (2005), Protein Eng. Des. Sel., 18, 457-464.
[Cody 2005b] Cody, V.; Chisum, K.; Pope, C.; Queener, S.F. Purification and characterization of human-derived Pneumocystis jirovecii dihydrofolate reductase expressed in Sf21 insect cells and in Escherichia coli (2005), Protein Expr. Purif., 40, 417-423.
[Japrung 2007] Japrung, D.; Leartsakulpanich, U.; Chusacultanachai, S.; Yuthavong, Y. Conflicting requirements of Plasmodium falciparum dihydrofolate reductase mutations conferring resistance to pyrimethamine-WR99210 combination (2007), Antimicrob. Agents Chemother., 51, 4356-4360.
[Feng 2008] Feng, J.; Goswami, S.; Howell, E.E. R67, the other dihydrofolate reductase: rational design of an alternate active site configuration (2008), Biochemistry, 47, 555-565.
[Ohmae 2008] Ohmae, E.; Tatsuta, M.; Abe, F.; Kato, C.; Tanaka, N.; Kunugi, S.; Gekko, K. Effects of pressure on enzyme function of Escherichia coli dihydrofolate reductase (2008), Biochim. Biophys. Acta, 1784, 1115-1121.
[Boeck 2007] Boeck, R.A.; Soulages, J.L.; Barrow, W.W. Substrate and inhibitor specificity of Mycobacterium avium dihydrofolate reductase (2007), FEBS J., 274, 3286-3298.
[Kamchonwongpaisan 2007] Kamchonwongpaisan, S.; Vanichtanankul, J.; Taweechai, S.; Chitnumsub, P.; Yuthavong, Y. The role of tryptophan-48 in catalysis and binding of inhibitors of Plasmodium falciparum dihydrofolate reductase (2007), Int. J. Parasitol., 37, 787-793.
[Takahashi 2007] Takahashi, H.; Arai, M.; Takenawa, T.; Sota, H.; Xie, Q.H.; Iwakura, M. Stabilization of hyperactive dihydrofolate reductase by cyanocysteine-mediated backbone cyclization (2007), J. Biol. Chem., 282, 9420-9429.
[Fossati 2008] Fossati, E.; Volpato, J.P.; Poulin, L.; Guerrero, V.; Dugas, D.A.; Pelletier, J.N. 2-tier bacterial and in vitro selection of active and methotrexate-resistant variants of human dihydrofolate reductase (2008), J. Biomol. Screen., 13, 504-514.
[Navarro-Martinez 2007] Navarro-Martinez, M.D.; Cabezas-Herrera, J.; Garcia-Canovas, F.; Rodriguez-Lopez, J.N. Inhibition of Stenotrophomonas maltophilia dihydrofolate reductase by methotrexate: a single slow-binding process (2007), J. Enzyme Inhib. Med. Chem., 22, 377-382.
[Volpato 2007] Volpato, J.P.; Fossati, E.; Pelletier, J.N. Increasing methotrexate resistance by combination of active-site mutations in human dihydrofolate reductase (2007), J. Mol. Biol., 373, 599-611.
[Sandefur 2007] Sandefur, C.I.; Wooden, J.M.; Quaye, I.K.; Sirawaraporn, W.; Sibley, C.H. Pyrimethamine-resistant dihydrofolate reductase enzymes of Plasmodium falciparum are not enzymatically compromised in vitro (2007), Mol. Biochem. Parasitol., 154, 1-5.
[Aboge 2008] Aboge, G.O.; Jia, H.; Terkawi, M.A.; Goo, Y.K.; Nishikawa, Y.; Sunaga, F.; Namikawa, K.; Tsuji, N.; Igarashi, I.; Suzuki, H.; Fujisaki, K.; Xuan, X. Cloning, expression and characterization of Babesia gibsoni dihydrofolate reductase-thymidylate synthase: inhibitory effect of antifolates on its catalytic activity and the parasite proliferation (2008), Antimicrob. Agents Chemother., 52, 4072-4080.
[Cody 2009b] Cody, V.; Pace, J.; Makin, J.; Piraino, J.; Queener, S.F.; Rosowsky, A. Correlations of inhibitor kinetics for Pneumocystis jirovecii and human dihydrofolate reductase with structural data for human active site mutant enzyme complexes (dagger) (double dagger) (2009), Biochemistry, 48, 1702-1711.
[Gangjee 2009a] Gangjee, A.; Li, W.; Lin, L.; Zeng, Y.; Ihnat, M.; Warnke, L.A.; Green, D.W.; Cody, V.; Pace, J.; Queener, S.F. Design, synthesis, and X-ray crystal structures of 2,4-diaminofuro[2,3-d]pyrimidines as multireceptor tyrosine kinase and dihydrofolate reductase inhibitors (2009), Bioorg. Med. Chem., 17, 7324-7336.
[Chazarra 2010] Chazarra, S.; Aznar-Cervantes, S.; Sanchez-del-Campo, L.; Cabezas-Herrera, J.; Xiaofeng, W.; Cenis, J.L.; Rodriguez-Lopez, J.N. Purification and kinetic properties of human recombinant dihydrofolate reductase produced in Bombyx mori chrysalides (2010), Appl. Biochem. Biotechnol., 162, 1834-1846.
[Lee 2010] Lee, J.; Yennawar, N.H.; Gam, J.; Benkovic, S.J. Kinetic and structural characterization of dihydrofolate reductase from Streptococcus pneumoniae (2010), Biochemistry, 49, 195-206.
[Murakami 2010] Murakami, C.; Ohmae, E.; Tate, S.; Gekko, K.; Nakasone, K.; Kato, C. Cloning and characterization of dihydrofolate reductases from deep-sea bacteria (2010), J. Biochem., 147, 591-599.
[Vanichtanankul 2011] Vanichtanankul, J.; Taweechai, S.; Yuvaniyama, J.; Vilaivan, T.; Chitnumsub, P.; Kamchonwongpaisan, S.; Yuthavong, Y. Trypanosomal dihydrofolate reductase reveals natural antifolate resistance (2011), ACS Chem. Biol., 6, 905-911.
[Yokota 2010] Yokota, A.; Takahashi, H.; Takenawa, T.; Arai, M. Probing the roles of conserved arginine-44 of Escherichia coli dihydrofolate reductase in its function and stability by systematic sequence perturbation analysis (2010), Biochem. Biophys. Res. Commun., 391, 1703-1707.
[Horiuchi 2010] Horiuchi, Y.; Ohmae, E.; Tate, S.; Gekko, K. Coupling effects of distal loops on structural stability and enzymatic activity of Escherichia coli dihydrofolate reductase revealed by deletion mutants (2010), Biochim. Biophys. Acta, 1804, 846-855.
[Beierlein 2010] Beierlein, J.M.; Karri, N.G.; Anderson, A.C. Targeted mutations of Bacillus anthracis dihydrofolate reductase condense complex structure-activity relationships (2010), J. Med. Chem., 53, 7327-7336.
[Serrao 2017] Serrao, V.; Romanello, L.; Cassago, A.; de Souza, J.; Cheleski, J.; DeMarco, R.; Brandao-Neto, J.; Pereira, H. Structure and kinetics assays of recombinant Schistosoma mansoni dihydrofolate reductase (2017), Acta Trop., 170, 190-196 .
[Cody 2013] Cody, V.; Pace, J.; Queener, S.; Adair, O.; Gangjee, A. Kinetic and structural analysis for potent antifolate inhibition of Pneumocystis jirovecii, Pneumocystis carinii, and human dihydrofolate reductases and their active-site variants (2013), Antimicrob. Agents Chemother., 57, 2669-2677 .
[Perez-Abraham 2016] Perez-Abraham, R.; Sanchez, K.; Alfonso, M.; Gubler, U.; Siekierka, J.; Goodey, N. Expression, purification and enzymatic characterization of Brugia malayi dihydrofolate reductase (2016), Protein Expr. Purif., 128, 81-85 .
[Guo 2013] Guo, J.; Loveridge, E.J.; Luk, L.Y.; Allemann, R.K. Effect of dimerization on dihydrofolate reductase catalysis (2013), Biochemistry, 52, 3881-3887 .
[Sah 2018] Sah, S.; Shah, R.; Govindan, A.; Varada, R.; Rex, K.; Varshney, U. Utilisation of 10-formyldihydrofolate as substrate by dihydrofolate reductase (DHFR) and 5-aminoimidazole-4-carboxamide ribonucleotide (AICAR) tranformylase/IMP cyclohydrolase (PurH) in Escherichia coli (2018), Microbiology, 164, 982-991 .
[Miyashita 2017] Miyashita, Y.; Ohmae, E.; Ikura, T.; Nakasone, K.; Katayanagi, K. Halophilic mechanism of the enzymatic function of a moderately halophilic dihydrofolate reductase from Haloarcula japonica strain TR-1 (2017), Extremophiles, 21, 591-602 .
[Burton 2018] Burton, M.; Abanobi, C.; Wang, K.; Ma, Y.; Rasche, M. Substrate specificity analysis of dihydrofolate/dihydromethanopterin reductase homologs in methylotrophic alpha-proteobacteria (2018), Front. Microbiol., 9, 2439 .
[Tobias 2018] Tobias, A.M.; Toska, D.; Lange, K.; Eck, T.; Bhat, R.; Janson, C.A.; Rotella, D.P.; Gubler, U.; Goodey, N.M. Expression, purification, and inhibition profile of dihydrofolate reductase from the filarial nematode Wuchereria bancrofti (2018), PLoS ONE, 13, e0197173 .
[Rodrigues 2019] Rodrigues, J.V.; Ogbunugafor, C.B.; Hartl, D.L.; Shakhnovich, E.I. Chimeric dihydrofolate reductases display properties of modularity and biophysical diversity (2019), Protein Sci., 28, 1359-1367 .